MNXR149726: reaction in the MetaNetX namespace

Reaction: Rifamycin Z = Rifamycin W
Not balanced or not checked.

The same reaction in each source database:
- KEGG R06993: Rifamycin W <=> Rifamycin Z
